SynGO synapse annotation of Fus
Organism: Rattus norvegicus
Type: Gene Ontology causal activity model
Rationale: STORM super-resolution imaging localized FUS to presynapses in cultured hippocampi (Figure 4), where it localizes closely to synaptic vescicles (Figure 5) and proximal to bassoon (Figure 6).. Experimental description: M&M: "Immunolabeling of Rat Hippocampal Neurons for SMLM and Conventional Fluorescence Imaging" antibody used for STORM: FUS, Sigma-Aldrich Cat# HPA008784 RRID:AB_1849181, 1:2000/1:500 (WB on NIH lysate/FI & STORM)

Annotated activities:
1. activity of Fus [PMID 26834559]
   occurs in: presynaptic cytosol (part of glutamatergic synapse (part of hippocampal formation)) [PMID 26834559]

Gene products: Fus